ARL17B (Homo sapiens): relations recorded in Comparative Toxicogenomics Database
Pathway Commons computed the links between genes from records about chemicals. Many just mean that two genes share a chemical or a treatment in the cited papers.

ARL17B has its expression controlled by INS [PMID 28628672].
ARL17B is affected by 3-isobutyl-1-methyl-7H-xanthine [PMID 28628672]; 4,4'-sulfonyldiphenol [PMID 28628672]; acrylamide [PMID 32763439]; bisphenol A [PMID 33670352]; copper(II) sulfate [PMID 19549813]; dexamethasone [PMID 28628672]; indometacin [PMID 28628672]; leflunomide [PMID 28988120]; silicon dioxide [PMID 25895662].